Curated chemical-gene interactions, Comparative Toxicogenomics Database
Organism: Rattus norvegicus

The compound results in decreased activity of protein:
- Cyp2a1, Cyp2c11, Cyp2c6, Cyp2e1, Cyp3a2, Cyp3a23-3a1 (PMID 15879494)
- Cyp1a2 (PMID 12814958)

Interactions in context:
- the compound inhibits the reaction [Tetrachlorodibenzodioxin results in increased activity of CYP1A1 protein] (PMID 18493746)
- the compound inhibits the reaction [Tetrachlorodibenzodioxin results in increased activity of CYP1A2 protein] (PMID 18493746)
- [the compound results in decreased activity of CYP1A2 protein] which results in decreased glutathionylation of Duloxetine Hydrochloride (PMID 20669986)

Compound: furafylline (MeSH C050131)
